Pathway figure: Thiophenes—Naturally Occurring Plant Metabolites: Biological Activities and In Silico Evaluation of Their Potential as Cathepsin D Inhibitors
Paper: Thiophenes—Naturally Occurring Plant Metabolites: Biological Activities and In Silico Evaluation of Their Potential as Cathepsin D Inhibitors. Sabrin R. M. Ibrahim, et al. Plants (Basel). 2022 Feb;11(4):539. PMC8877444, SF1

Caption: Proposed biosynthetic pathway of dimeric bithiophenes 68–70 from arctinol-b (49) [].
